# DDB2 complex

Organism: Homo sapiens
Source: CORUM
Purification: anti tag coimmunoprecipitation; cosedimentation through density gradient
Reference: PMID 12732143

Ubiquitin E3 ligases covalently attach ubiquitin to a lysine residue on a target protein. Polyubiquitination marks proteins for degradation by the proteasome. Results suggest that the distinct UV response of the DDB2 and CSA complexes is involved in diverse mechanisms of nucleotide excision repair (NER). The DDB2 complex binds to DNA after UV irradiation. Since the authors did not specify COPS7, we used isoform COPS7A.

Subunits (12):
- COPS2 (COP9 signalosome subunit 2): COP9 signalosome complex subunit 2
- COPS3 (COP9 signalosome subunit 3): COP9 signalosome complex subunit 3
- COPS4 (COP9 signalosome subunit 4): COP9 signalosome complex subunit 4
- COPS5 (COP9 signalosome subunit 5): COP9 signalosome complex subunit 5
- COPS6 (COP9 signalosome subunit 6): COP9 signalosome complex subunit 6
- COPS7A (COP9 signalosome subunit 7A): COP9 signalosome complex subunit 7a
- COPS8 (COP9 signalosome subunit 8): COP9 signalosome complex subunit 8
- CUL4A (cullin 4A): Cullin-4A
- DDB1 (damage specific DNA binding protein 1): DNA damage-binding protein 1
- DDB2 (damage specific DNA binding protein 2): DNA damage-binding protein 2
- GPS1 (G protein pathway suppressor 1): COP9 signalosome complex subunit 1
- RBX1 (ring-box 1): E3 ubiquitin-protein ligase RBX1

Synonyms: Ubiquitin E3 ligase
Functions: DNA binding; nucleus; DNA repair; ubiquitin-dependent protein catabolic process; DNA damage response; protein ubiquitination
